plumbagin biosynthesis (MetaCyc pathway; reactions matched in BKMS-react)

-  (EC 2.3.1): acetyl-CoA + malonyl-CoA + NADPH + H+ + dioxygen = 1,8-dihydroxy-3-methylnaphthalene + CO2 + coenzyme A + NADP+ + H2O
   note: This reaction was reproduced from the publication |CITS: [17229146]|. The authors presume additional cofactors are necessary to carry out these reactions as compared to other plant polyketide synthases |CITS: [17229146]|]|.; natural substrates
   ids: MetaCyc RXN-10796
- no enzyme assigned: 1,8-dihydroxy-3-methylnaphthalene = plumbagin
   note: This is a hypothetical reaction based on the identified products during the pathway characterization, and the enzyme responsible for the product formation has not been characterized |CITS: [17229146]|. The reaction details will be added as and when additional information becomes available.; natural substrates
   ids: MetaCyc RXN-10797
Gene names in square brackets are Swiss-Prot proteins with that EC number.